Type: synthetic organic

Targets:
CRF1 receptor [Crhr1] (antagonist; pIC50 8.2; rat; PMID 18260619)
CRF1 receptor [CRHR1] (antagonist; pKi 8.1; human; PMID 18260619)

Ligand: CP-316,311